Organism: Rattus norvegicus
EC: 3.2.2.-, 3.2.2.6, 2.4.99.20
Specific function: Synthesizes the second messengers cyclic ADP-ribose and nicotinate-adenine dinucleotide phosphate, the former a second messenger for glucose-induced insulin secretion. Also has cADPr hydrolase activity.Regulates osteoclastic bone resorption, probably via production of cyclic ADP-ribose and triggering of a cytosolic calcium ion signal through ryanodine receptor activation.
Domains: Rib_hydrolayse (PF02267)

Associated metabolites
Cyclic ADP-ribose; ryanodine

Pathways
Calcium signaling pathway (map04020); Hematopoietic cell lineage (map04640); Nicotinate and nicotinamide metabolism (map00760); Oxytocin signaling pathway (map04921); Pancreatic secretion (map04972); Salivary secretion (map04970)

Gene Ontology
Biological process: response to hormone stimulus; negative regulation of apoptotic process; B cell receptor signaling pathway; elevation of cytosolic calcium ion concentration; negative regulation of bone resorption; positive regulation of vasoconstriction; response to hydroperoxide; response to interleukin-1; response to progesterone stimulus; negative regulation of neuron projection development; female pregnancy; artery smooth muscle contraction; positive regulation of cell proliferation; response to retinoic acid; positive regulation of cell growth; positive regulation of B cell proliferation; response to hypoxia; response to cytokine stimulus; response to estradiol stimulus; negative regulation of transcription, DNA-dependent; response to drug; positive regulation of transcription, DNA-dependent; positive regulation of insulin secretion; long term synaptic depression
Cellular component: membrane; basolateral plasma membrane; nucleus; plasma membrane; secretory granule membrane; cell surface; integral to membrane; intracellular membrane-bounded organelle
Molecular function: transferase activity; hydrolase activity, acting on glycosyl bonds; NAD+ nucleosidase activity; phosphorus-oxygen lyase activity; NAD(P)+ nucleosidase activity; identical protein binding; NAD+ nucleotidase, cyclic ADP-ribose generating

References
PMID 8037769, PMID 8061050, PMID 10477767, PMID 11829748

Protein: ADP-ribosyl cyclase/cyclic ADP-ribose hydrolase 1 (gene CD38, UniProt Q64244, HMDBP12399); also called 2'-phospho-ADP-ribosyl cyclase, 2'-phospho-ADP-ribosyl cyclase/2'-phospho-cyclic-ADP-ribose transferase, 2'-phospho-cyclic-ADP-ribose transferase, ADP-ribosyl cyclase 1, CD38H, Cyclic ADP-ribose hydrolase 1, ADPRC 1, cADPr hydrolase 1